Crosstalk between Wnt and local inflammatory signaling pathways for the control of SVZ niche homeostasis
Wnt your brain be inflamed? Yes, it Wnt!. Bianca Marchetti, et al. Trends Mol Med. ;19(3):144-156. PMC3595301, F3

Crosstalk between Wnt and local inflammatory signaling pathways for the control of SVZ niche homeostasis. During the early degeneration phase of MPTP toxicity, hyperactivated microglia contribute to the impairment of SVZ neurogenesis at different levels. By increasing oxidative and nitrosative stress and in synergy with MPTP/MPP+ direct toxicity, microglial-derived mediators (PHOX-derived ROS and iNOS-derived NO and peroxynitrite) may act as a molecular switch for cell signaling pathways critically involved in the physiological control of NPC homeostasis, with harmful consequences for NPC physiology, at least in part through GSK-3β activation, followed by phosphorylation and consequent degradation of β-catenin [,]. By contrast, pharmacological mitigation of inflammation and oxidative stress with Apo, L-Nil, or HCT1026 upregulate β-catenin and successfully rescue NPC proliferation and neuroblast formation, a process associated with striatal DAergic neuroprotection, with further positive modulation of SVZ proliferation via D2-R-activated mechanisms []. The mutual role of astrocyte–microglial interactions in the plasticity of SVZ response to MPTP is exemplified by the astrocyte’s ability to overcome microglial inhibitory effects, through, besides others, Wnt1-mediated activation Wnt/β-catenin signaling []. Different upstream and downstream signaling cascades may converge in finely tuning β-catenin transcriptional activity. For example, NO can inhibit EGF-R and the phosphoinositide 3-kinases (PI3K)/AKT survival pathway, and GSK-3β is a downstream target of Akt; RNS-induced nitration regulates the p85 subunit of PI3 kinase; and a variety of molecules including growth factors and neurotransmitter, including DA via D2 receptor can signal through (PI3K)/AKT/GSK-3β and Wnt signaling activation, thus, crosstalk among Wnt/β-catenin and prominent intracellular pathways may be envisioned to fine tune the SVZ neurogenic potential/plasticity observed herein []. Crosstalk between SVZ astrocytes (blue), transit-amplifying cells (red), neuroblasts (orange), ependymal (yellow) cells, microglia (violet), and lymphocytes via Wnt in SVZ niche are schematically illustrated. Abbreviations: Apo, apocynin, a ROS antagonist; DA, dopamine; D2-R, dopaminergic receptor subtype 2; HCT1026, [2-fluoro-α-methyl(1,1′-biphenyl)-4-acetic-4-(nitrooxy)butyl ester], a mixed cyclooxygenase (COX1/COX2) inhibitor NO-donating non-steroidal anti-inflammatory drug (NSAID) endowed with additional anti-inflammatory activity and reduced side effects; L-Nil, L-N6-(1-iminoethyl)-lysine, a specific inhibitor of inducible nitric oxide synthase (iNOS); MPP+, 1-methyl-4-phenylpyridinium; MPTP, 1-methyl-4-phenyl-1,2,3,6-tetrahydropyridine; NPC, neural stem/progenitor cell; PHOX, phagocyte oxidase; RNS, reactive nitrogen species; ROS, reactive oxygen species; SVZ, subventricular zone. Adapted from [].

Possible Homo sapiens genes, matched automatically to the figure's text: WNT1, GSK3B, CTNNB1
Possible Mus musculus genes, matched automatically to the figure's text: Wnt1, Gsk3b, Ctnnb1
